A pathway in Homo sapiens.

How the pathway is wired (the order is not curated; it follows the arrows of the diagram):
1. 7-Dehydro- cholesterol is converted to Cholesterol (catalysed by DHCR7; Rhea 23986)
2. 7-Dehydro- cholesterol modifies Previtamin D3 (catalysed by UV B radiation from sunlight)
3. Previtamin D3 leads to Cholecalciferol (with Spontaneous isomerization)
4. Cholecalciferol leads to Calcidiol (with Vitamin D from diet (Vitamin D binding protein (GC)); catalysed by (CYP2R1, CYP27A1))
5. Calcidiol -- Calcidiol (catalysed by Alpha globulin; Transport from Hepatocyte to kidney tissue)
6. Calcidiol leads to Inactive 24,25-OH- vitamin D (catalysed by CYP24A1)
7. Calcidiol leads to Calcitriol (catalysed by CYP27B1)
8. Calcitriol stimulates CYP24A1 (dashed line)
9. Calcitriol binds VDR (bound by Vitamin D binding protein (GC))
10. VDR leads to VDR targets (with (RXRA, RXRB))
11. PTH stimulates CYP24A1 (dashed line)
12. PTH stimulates CYP27B1 (dashed line)
13. (Pi, Ca) inhibits CYP27B1 (dashed line)

Members (10): RXRA, PTH, CYP2R1, DHCR7, CYP27A1, GC, RXRB, VDR, CYP24A1, CYP27B1

Compounds: Inactive 24,25-OH- vitamin D (HMDB0000430), Calcidiol (HMDB0003550), Previtamin D3 (CHEBI:8403), Calcitriol (HMDB0001903), Pi (HMDB0001429), Cholecalciferol (HMDB0000876), Cholesterol (HMDB0000067), 7-Dehydro- cholesterol (HMDB0000032), Ca (HMDB0000464)

This is the pathway: Vitamin D metabolism
Organism: Homo sapiens. WikiPathways WP1531.
Classified as: rickets; skin fibroblast; vitamin D metabolic pathway; hepatocyte; metabolic pathway of cofactors, vitamins, nutrients; kidney cell; osteomalacia

Photochemical synthesis of vitamin D3 (cholecalciferol, D3) occurs cutaneously where pro-vitamin D3 (7-dehydrocholesterol) is converted to pre-vitamin D3 (pre-D3) in response to ultraviolet B (sunlight) exposure. DHCR7 encodes the enzyme 7-dehydrocholesterol (7-DHC) reductase, which converts 7-DHC to cholesterol, thereby removing the substrate from the synthetic pathway of vitamin D3, a precursor of 25-hydroxyvitamin D3.The finding that common variants at DHCR7 are strongly associated with circulating 25-hydroxyvitamin D concentrations suggests that this enzyme could have a larger role in regulation of vitamin D status than has previously been recognised. Vitamin D3, obtained from the isomerization of pre-vitamin D3 in the epidermal basal layers or intestinal absorption of natural and fortified foods and supplements, binds to vitamin D-binding protein (DBP) in the bloodstream, and is transported to the liver. D3 is hydroxylated by liver 25-hydroxylases (25-OHase). The resultant 25-hydroxycholecalciferol (25(OH)D3) is 1-hydroxylated in the kidney by 25-hydroxyvitamin D3-1 -hydroxylase (1-OHase). This yields the active secosteroid 1 ,25(OH)2D3 (calcitriol), which has different effects on various target tissues. The synthesis of 1,25(OH)2D3 from 25(OH)D3 is stimulated by parathyroid hormone (PTH) and suppressed by Ca2+, Pi and 1,25(OH)2D3 itself. The rate-limiting step in catabolism is the degradation of 25(OH)D3 and 1,25(OH)2D3 to 24,25(OH)D3 and 1,24,25(OH)2D3, respectively,which occurs through 24-hydroxylation by 25-hydroxyvitamin D 24-hydroxylase (24-OHase), encoded by the CYP24A1 gene. 24,25(OH)D3 and 1,24,25(OH)2D3 are consequently excreted. Vitamin D activity is mediated through binding of 1,25(OH)2D3 to the vitamin D receptor (VDR), which can regulate transcription of other genes involved in cell regulation, growth, and immunity. VDR modulates the expression of genes by forming a heterodimer complex with retinoid-X-receptors (RXR).

Proteins on this pathway have targeted assays available via the CPTAC Assay Portal.

Diagram labels: Skin; Legend; Activation; Tissue-specific regulation; Kidney; Hepatocyte; Endocrine modulators
Literature for components:
- CYP2R1: PMID 15128933
- DHCR7: PMID 20418485, 11111101, 20541252
- CYP27A1: PMID 7690968
References:
- Ahn J, Yu K, Stolzenberg-Solomon R, Simon KC, McCullough ML, Gallicchio L, Jacobs EJ, Ascherio A, Helzlsouer K, Jacobs KB, Li Q, Weinstein SJ, Purdue M, Virtamo J, Horst R, Wheeler W, Chanock S, Hunter DJ, Hayes RB, Kraft P, Albanes D (2010) Genome-wide association study of circulating vitamin D levels. Hum Mol Genet. 2010 Jul 1;19(13):2739-45. PMID 20418485
- Norman AW (2008) From vitamin D to hormone D: fundamentals of the vitamin D endocrine system essential for good health. Am J Clin Nutr. PMID 18689389
- Guo YD et al. (1993) Transfected human liver cytochrome P-450 hydroxylates vitamin D analogs at different side-chain positions. Proc Natl Acad Sci U S A. PMID 7690968
- Thomas J Wang*, Feng Zhang*, J Brent Richards*, Bryan Kestenbaum*, Joyce B van Meurs*, Diane Berry*, Douglas P Kiel, Elizabeth A Streeten, Claes Ohlsson, Daniel L Koller, Leena Peltonen†, Jason D Cooper, Paul F O’Reilly, Denise K Houston, Nicole L Glazer, Liesbeth Vandenput, Munro Peacock, Julia Shi, Fernando Rivadeneira, Mark I McCarthy, Pouta Anneli, Ian H de Boer, Massimo Mangino, Bernet Kato, Deborah J Smyth, Sarah L Booth, Paul F Jacques, Greg L Burke, Mark Goodarzi, Ching-Lung Cheung, Myles Wolf, Kenneth Rice, David Goltzman, Nick Hidiroglou, Martin Ladouceur, Nicholas J Wareham, Lynne J Hocking, Deborah Hart, Nigel K Arden, Cyrus Cooper, Suneil Malik, William D Fraser, Anna-Liisa Hartikainen, Guangju Zhai, Helen M Macdonald, Nita G Forouhi, Ruth J F Loos, David M Reid, Alan Hakim, Elaine Dennison, Yongmei Liu, Chris Power, Helen E Stevens, Laitinen Jaana, Ramachandran S Vasan, Nicole Soranzo, Jörg Bojunga, Bruce M Psaty, Mattias Lorentzon, Tatiana Foroud, Tamara B Harris, Albert Hofman, John-Olov Jansson, Jane A Cauley, Andre G Uitterlinden, Quince Gibson, Marjo-Riitta Järvelin, David Karasik, David S Siscovick, Michael J Econs, Stephen B Kritchevsky, Jose C Florez, John A Todd*, Josee Dupuis*, Elina Hyppönen*, Timothy D Spector* (2010) Common genetic determinants of vitamin D insufficiency: a genome-wide association study Lancet,376:180-188. PMID 20541252
- Waterham HR et al. (2000) Biochemical and genetic aspects of 7-dehydrocholesterol reductase and Smith-Lemli-Opitz syndrome. Biochim Biophys Acta. PMID 11111101
- Ramagopalan SV et al. (2010) A ChIP-seq defined genome-wide map of vitamin D receptor binding: Associations with disease and evolution. Genome Res. PMID 20736230
- Cheng JB et al. (2004) Genetic evidence that the human CYP2R1 enzyme is a key vitamin D 25-hydroxylase. Proc Natl Acad Sci U S A. PMID 15128933